UPF3 (SGD:S000003304)
GO-CAM causal activity model. Organism: Saccharomyces cerevisiae S288C.

Annotated activities:
- UPF3 has mRNA binding [high throughput direct assay: PMID 23222640]
- UPF3 acts in DNA recombination [mutant phenotype: PMID 23390378]
- UPF3 acts in negative regulation of autophagosome assembly [mutant phenotype: PMID 41668711]
- UPF3 acts in negative regulation of macroautophagy [mutant phenotype: PMID 41668711]
- UPF3 acts in nuclear-transcribed mRNA catabolic process, 3'-5' exonucleolytic nonsense-mediated decay [genetic interaction: PMID 12881429]
- UPF3 acts in protein ubiquitination [mutant phenotype, physical interaction: PMID 18676617]
Other statements:
- UPF3 (located in cytoplasm) [direct assay: PMID 12196393]
- UPF3 (located in nucleolus) [direct assay: PMID 12196393]
- UPF3 (located in nucleus) [direct assay: PMID 9763508]